Coenzyme A biosynthesis in Homo sapiens (Human)

Class: Cofactor biosynthesis

Sub-pathway: CoA from (R)-pantothenate
Step 1 of 5: Pantothenate kinase 1, gene PANK1, UniProt Q8TE04, EC 2.7.1.33
  (R)-pantothenate + ATP = (R)-4'-phosphopantothenate + ADP + H(+) [RHEA:16373] PMID:14523052, PMID:17631502
  Regulation: Regulated by feedback inhibition by CoA and its thioesters.
  Location: Cytoplasm. [Isoform 1]: Nucleus. Nucleus, nucleolus. [Isoform 2]: Cytoplasm, cytosol. Cytoplasmic vesicle, clathrin-coated vesicle. Recycling endosome
  Function: [Isoform 1]: Catalyzes the phosphorylation of pantothenate to generate 4'-phosphopantothenate in the first and rate-determining step of coenzyme A (CoA) synthesis.
  Evidence for the pathway: experimental (PMID:14523052, PMID:17631502)
Step 1 of 5: Pantothenate kinase 2, mitochondrial, gene PANK2, UniProt Q9BZ23, EC 2.7.1.33
  (R)-pantothenate + ATP = (R)-4'-phosphopantothenate + ADP + H(+) [RHEA:16373] PMID:15659606, PMID:16272150, PMID:17242360, PMID:17825826
  (R)-pantothenate + ATP = (R)-4'-phosphopantothenate + ADP + H(+) [RHEA:16373] PMID:16272150
  Regulation: [Isoform 1]: Strongly inhibited by acetyl-CoA and its thioesters (PubMed:15659606, PubMed:16272150, PubMed:17242360, PubMed:17825826). Activated by palmitoylcarnitine (PubMed:17242360, PubMed:17825826).
  Location: [Isoform 1]: Mitochondrion. Mitochondrion intermembrane space. Nucleus. [Isoform 2]: Cytoplasm. [Isoform 3]: Cytoplasm. [Isoform 4]: Cytoplasm
  Evidence for the pathway: experimental (PMID:15659606, PMID:16272150, PMID:17242360, PMID:17825826)
Step 1 of 5: Pantothenate kinase 3, gene PANK3, UniProt Q9H999, EC 2.7.1.33
  (R)-pantothenate + ATP = (R)-4'-phosphopantothenate + ADP + H(+) [RHEA:16373] PMID:17631502, PMID:20797618, PMID:27555321, PMID:30927326
  Regulation: Subject to allosteric regulation, exists in two distinct conformational states, a catalytically incompetent (or open) conformation stabilized by the binding of acetyl(acyl)-CoA, and a catalytically competent (or closed) conformation stabilized by ATP-binding (PubMed:27555321). Inhibited by acetyl-CoA and its thioesters which act as allosteric inhibitors and compete with the ATP-binding site (PubMed:17631502, PubMed:20797618, PubMed:27555321, PubMed:30927326). Inhibited by sulfonylureas and thiazolidinediones (PubMed:20797618). Activated by oleoylethanolamide, palmitoyl-carnitine and oleoyl-carnitine (PubMed:20797618).
  Location: Cytoplasm
  Evidence for the pathway: experimental (PMID:17631502, PMID:20797618, PMID:27555321, PMID:30927326)
Step 2 of 5: Phosphopantothenate--cysteine ligase, gene PPCS, UniProt Q9HAB8, EC 6.3.2.51
  (R)-4'-phosphopantothenate + L-cysteine + ATP => N-[(R)-4-phosphopantothenoyl]-L-cysteine + AMP + diphosphate + H(+) [RHEA:25156] PMID:11923312, PMID:29754768
  (R)-4'-phosphopantothenate + L-cysteine + CTP => N-[(R)-4-phosphopantothenoyl]-L-cysteine + CMP + diphosphate + H(+) [RHEA:19397] PMID:11923312
  Function: Catalyzes the second step in the biosynthesis of coenzyme A from vitamin B5, where cysteine is conjugated to 4'-phosphopantothenate to form 4-phosphopantothenoylcysteine (PubMed:11923312, PubMed:12906824, PubMed:29754768). Has a preference for ATP over CTP as a cosubstrate (PubMed:11923312).
  Evidence for the pathway: experimental (PMID:11923312, PMID:29754768)
Step 3 of 5: Phosphopantothenoylcysteine decarboxylase, gene PPCDC, UniProt Q96CD2, EC 4.1.1.36
  N-[(R)-4-phosphopantothenoyl]-L-cysteine + H(+) => (R)-4'-phosphopantetheine + CO2 [RHEA:16793] PMID:11923312, PMID:15581364
  Cofactors: FMN
  Function: Catalyzes the decarboxylation of the cysteine moiety of 4-phosphopantothenoylcysteine to form 4'-phosphopantotheine and this reaction forms part of the biosynthesis of coenzyme A.
  Evidence for the pathway: experimental (PMID:11923312)
Step 4 of 5: Bifunctional coenzyme A synthase, gene COASY, UniProt Q13057, EC 2.7.7.3, 2.7.1.24
  (R)-4'-phosphopantetheine + ATP + H(+) => 3'-dephospho-CoA + diphosphate [RHEA:19801] PMID:11923312, PMID:24360804
  3'-dephospho-CoA + ATP => ADP + CoA + H(+) [RHEA:18245] PMID:11923312, PMID:24360804
  Location: Cytoplasm, cytosol. Mitochondrion matrix
  Evidence for the pathway: experimental (PMID:11923312)
Step 5 of 5: Bifunctional coenzyme A synthase, gene COASY, UniProt Q13057, EC 2.7.7.3, 2.7.1.24
  (R)-4'-phosphopantetheine + ATP + H(+) => 3'-dephospho-CoA + diphosphate [RHEA:19801] PMID:11923312, PMID:24360804
  3'-dephospho-CoA + ATP => ADP + CoA + H(+) [RHEA:18245] PMID:11923312, PMID:24360804
  Location: Cytoplasm, cytosol. Mitochondrion matrix
  Function: Bifunctional enzyme that catalyzes the fourth step of the coenzyme A biosynthetic pathway, the adenylation of 4'-phosphopantetheine, and the fifth step, the phosphorylation of dephospho-CoA to CoA.
  Evidence for the pathway: experimental (PMID:11923312, PMID:24360804)
